Organism: Cladonia uncialis (Cup lichen)

Member: Methylphloroacetophenone oxidase, gene MPAO, UniProt A0A0R8YXT5, EC 1.-.-.-
  Location: Membrane; Single-pass membrane protein
  Function: Methylphloroacetophenone oxidase; part of the gene cluster that mediates the biosynthesis of usnic acid, a dibenzofuran lichen product possessing a broad spectrum of biological activities (PubMed:26895859). Two genes, mpas and mpao, comprise the usnic acid biosynthetic gene cluster with a single post-PKS enzyme, the methylphloracetophenone oxidase (mpao) (PubMed:26895859). The methylphloroacetophenone synthase (mpas) is a non-reducing polyketide synthase that produces methylphloracetophenone from acetate via a methylated tetraketide intermediate (PubMed:26895859). The methylphloroacetophenone oxidase then carries out the oxidative dimerization of methylphloracetophenone to usnic acid (PubMed:26895859).
  Evidence for the pathway: experimental (PMID:26895859)

Pathway: Secondary metabolite biosynthesis in Cladonia uncialis (Cup lichen).
